Organism: Homo sapiens
Specific function: Neurotensin may play an endocrine or paracrine role in the regulation of fat metabolism. It causes contraction of smooth muscle.
Domains: Pro-NT_NN (PF07421)

## Associated metabolites
Neurotensin

## Pathways
Neuroactive ligand-receptor interaction (map04080)

## Gene Ontology
Biological process: killing of cells of other organism; antimicrobial humoral immune response mediated by antimicrobial peptide; neuropeptide signaling pathway; G-protein coupled receptor signaling pathway; signal transduction
Cellular component: transport vesicle; intracellular membrane-bounded organelle; extracellular region; axon terminus
Molecular function: receptor ligand activity; neuropeptide hormone activity; neuropeptide receptor binding

## References
PMID 15489334, PMID 9530155, PMID 1436492, PMID 19122660, PMID 11294867, PMID 23140271

Protein: Neurotensin/neuromedin N (gene NTS, UniProt P30990, HMDBP13978)